Variant: JAM2 mutation
KEGG variant 58494v1, Homo sapiens
Type: Loss of function
Gene: JAM2  junctional adhesion molecule B isoform 1 precursor

## Variations
mutations; OmimVar: 606870

## Networks
IgSF CAM signaling (nt06546)

## Diseases
Familial idiopathic basal ganglia calcification (H01574)

## References
Cen Z et al. Biallelic loss-of-function mutations in JAM2 cause primary familial brain calcification. Brain 143:491-502 (2020) doi:10.1093/brain/awz392
